Pathway: creatine biosynthesis
Organism: Bos taurus (Bovine)

Class: Amine and polyamine biosynthesis

Sub-pathway: creatine from L-arginine and glycine
Step 1 of 2: Glycine amidinotransferase, mitochondrial, gene GATM, UniProt Q2HJ74, EC 2.1.4.1
  L-arginine + glycine => guanidinoacetate + L-ornithine [RHEA:13201]
  4-aminobutanoate + L-arginine => 4-guanidinobutanoate + L-ornithine [RHEA:75939]
  beta-alanine + L-arginine => 3-guanidinopropanoate + L-ornithine [RHEA:75943]
  taurine + L-arginine => taurocyamine + L-ornithine [RHEA:75947]
  Location: Mitochondrion inner membrane
  Evidence for the pathway: by similarity
Step 2 of 2: Guanidinoacetate N-methyltransferase, gene GAMT, UniProt Q2TBQ3, EC 2.1.1.2
  guanidinoacetate + S-adenosyl-L-methionine = creatine + S-adenosyl-L-homocysteine + H(+) [RHEA:10656]
